ModelSEED biochemistry: compounds

a [protein with EGF-like domain]-3-O-[N-acetyl-alpha-neuraminyl-(2->6)-beta-D-galactosyl-(1->4)-N-acteyl-beta-D-glucosaminyl-(1->3)-alpha-L-fucosyl]-(L-serine/L-threonine) (cpd45129): formula C34H54N3O24R3, charge 0; SMILES *[NH2+][C@H](C(*)=O)C(*)O[C@@H]1O[C@@H](C)[C@@H](O)[C@@H](O[C@H]2O[C@H](CO)[C@@H](O[C@@H]3O[C@H](CO[C@]4(C(=O)[O-])C[C@H](O)[C@@H](NC(C)=O)[C@H]([C@H](O)[C@H](O)CO)O4)[C@H](O)[C@H](O)[C@H]3O)[C@H](O)[C@H]2NC(C)=O)[C@@H]1O; synonyms a [protein with EGF-like domain]-3-O-[alpha-Neu5A-(2->6)-beta-D-Gal-(1->4)-beta-D-GlcNAc-(1->3)-alpha-L-Fuc]-(L-serine/L-threonine); MetaCyc EGF-Domain-Protein-Neu5Ac-26-Gal-GlcNAC-beta13-Fuc-Ser-Thr; reaction: CMP-N-acetylneuraminate + a [protein with EGF-like domain]-3-O-[beta-D-galactosyl-(1->4)-N-acteyl-beta-D-glucosaminyl-(1->3)-alpha-L-fucosyl]-(L-serine/L-threonine) <=> CMP + H+ + a [protein with EGF-like domain]-3-O-[N-acetyl-alpha-neuraminyl-(2->6)-beta-D-galactosyl-(1->4)-N-acteyl-beta-D-glucosaminyl-(1->3)-alpha-L-fucosyl]-(L-serine/L-threonine) (rxn58148)
an N-acetyl-alpha-neuraminyl-(2->3)-beta-D-galactosyl-(1->3)-[N-acetyl-alpha-neuraminyl-(2->6)]-N-acetyl-beta-D-glucosaminyl-R (cpd45130): formula C36H56N3O27R, charge -2; SMILES *O[C@@H]1O[C@H](CO[C@]2(C(=O)[O-])C[C@H](O)[C@@H](NC(C)=O)[C@H]([C@H](O)[C@H](O)CO)O2)[C@@H](O)[C@H](O[C@@H]2O[C@H](CO)[C@H](O)[C@H](O[C@]3(C(=O)[O-])C[C@H](O)[C@@H](NC(C)=O)[C@H]([C@H](O)[C@H](O)CO)O3)[C@H]2O)[C@H]1NC(C)=O; MetaCyc Sial-23-Gal-13-Sial-16-GlcN-R; reaction: CMP-N-acetylneuraminate + aNeuAc-23-bGal-13-bGlcNAC-R <=> CMP + H+ + an N-acetyl-alpha-neuraminyl-(2->3)-beta-D-galactosyl-(1->3)-[N-acetyl-alpha-neuraminyl-(2->6)]-N-acetyl-beta-D-glucosaminyl-R (rxn58664)
rosmarinate (cpd45131): formula C18H15O8, charge -1, mass 359.312; SMILES O=C(/C=C/c1ccc(O)c(O)c1)OC(Cc1ccc(O)c(O)c1)C(=O)[O-]; InChIKey DOUMFZQKYFQNTF-ZZXKWVIFSA-M; synonyms 3-(3,4-dihydroxyphenyl)-2-[(2E)-3-(3,4-dihydroxyphenyl)prop-2-enoyloxy]propanoate; rosmarinate anion; rosmarinate(1-); MetaCyc CPD-25183
an O antigen repeat unit (cpd45132): MetaCyc O-Antigen-Repeat-Units
a lipopolysaccharide core oligosaccharide (cpd45133): MetaCyc LPS-Core-Oligosaccharides
a pentasaccharide (cpd45135): MetaCyc Pentasaccharides
an hexasaccharide (cpd45136): MetaCyc Hexasaccharides
a tetrasaccharide (cpd45137): MetaCyc Tetrasaccharides
a lipid-linked oligosaccharide (cpd45138): synonyms an oligosaccharide attached to a lipid; MetaCyc Oligosaccharide-Lipid
an isomaltooligosaccharide (cpd45139): synonyms a (1->6)-alpha-D-glucooligosaccharide; MetaCyc Isomaltooligosaccharides
(mannosyl)n-(1->4)-N-acetyl-D-glucosamine (cpd45141): formula C14H23NO11R2, charge 0; SMILES *OC[C@H]1O[C@@H](O[C@H]2[C@H](O)[C@@H](NC(C)=O)C(O)O[C@@H]2CO)[C@@H](O)[C@@H](O*)[C@@H]1O; MetaCyc Polymannose-GlcNAc; reaction: H2O + a high-mannose N-linked glycoprotein <=> CPD-8541 + (mannosyl)n-(1->4)-N-acetyl-D-glucosamine (rxn60211)
a protein- or lipid-linked oligosaccharide (cpd45142): synonyms an oligosaccharide attached to a protein or a lipid; MetaCyc Oligosaccharide-Protein-or-Lipid
a purine 2'-deoxyribonucleoside 5'-tetraphosphate (cpd45143): formula C5H9O15P4R, charge -4; SMILES *[C@H]1C[C@H](O)[C@@H](COP(=O)([O-])OP(=O)([O-])OP(=O)([O-])OP(=O)([O-])O)O1; MetaCyc Purine-deoxyribonucleosides-5-PPPP
a 6-hydroxypurine nucleotide (cpd45144): formula C10H11N4O8P, charge -2, mass 348.208; SMILES O=c1[nH]cnc2c1ncn2C1OC(COP(=O)([O-])[O-])C(O)C1O; InChIKey GRSZFWQUAKGDAV-UHFFFAOYSA-L; MetaCyc 6-Hydroxy-Purine-Nucleotides
a protein-linked oligosaccharide (cpd45145): synonyms an oligosaccharide attached to a protein; MetaCyc Oligosaccharide-Protein
a [protein]-3-O-{N-acetyl-beta-D-galactosaminyl-(1->3)-N-acetyl-beta-D-glucosaminyl-(1->4)-[beta-D-xylosyl-(phospho-6-O-alpha-D-mannosyl)]}-L-Serine/Threonine (cpd45146): formula C30H49N3O24PR3, charge 0; SMILES *[NH2+][C@H](C(*)=O)[C@H](*)O[C@H]1O[C@H](COP(=O)([O-])O[C@@H]2OC[C@@H](O)[C@H](O)[C@H]2O)[C@@H](O[C@@H]2O[C@H](CO)[C@@H](O)[C@H](O[C@@H]3O[C@H](CO)[C@H](O)[C@H](O)[C@H]3NC(C)=O)[C@H]2NC(C)=O)[C@H](O)[C@@H]1O; synonyms a [protein]-3-O-{betaGalNAc-(1->3)-betaGlucNAc-(1->4)-[betaXyl-P-6-O-alphaMan]}-Ser/Thr; MetaCyc bGalNAc-13-bGlucNAc-14-Xyl-Man6P-R
an N-acetyl-alpha-D-hexosaminide (cpd45147): formula C8H14NO6R, charge 0; SMILES *O[C@H]1OC(CO)C(O)C(O)C1NC(C)=O; MetaCyc N-Acetyl-alpha-D-Hexosaminides
a D-galactosaminide (cpd45148): formula C6H13NO5R, charge 1; SMILES *OC1O[C@H](CO)[C@H](O)[C@H](O)[C@H]1[NH3+]; MetaCyc D-Galactosaminides
a D-glucosaminide (cpd45149): formula C6H13NO5R, charge 1; SMILES *OC1O[C@H](CO)[C@@H](O)[C@H](O)[C@H]1[NH3+]; MetaCyc D-Glucosaminides
an N-acetyl-D-hexosaminide (cpd45150): formula C8H14NO6R, charge 0; SMILES *OC1O[C@H](CO)C(O)C(O)C1NC(C)=O; MetaCyc N-Acetyl-D-Hexosaminides
an O-acetyl-ADP-ribose (cpd45151): formula C15H19N5O12P2R2, charge -2; SMILES *[C@@H]1[C@@H](COP(=O)([O-])OP(=O)([O-])OC[C@H]2O[C@@H](n3cnc4c(N)ncnc43)[C@H](O)[C@@H]2O)OC(O)[C@@H]1*; synonyms OAADPr; MetaCyc O-acetyl-ADP-riboses
an avermectin (cpd45152): MetaCyc Avermectins
a non-steroidal anti-inflammatory drug (cpd45153): MetaCyc NSAID
an antineoplastic agent (cpd45154): MetaCyc Antineoplastic-Agents
a peptidoglycan tetrapeptide (cpd45155): formula C17H30N5O7R, charge 0; SMILES *C([NH3+])CCC[C@H](NC(=O)CC[C@@H](NC(=O)[C@H](C)[NH3+])C(=O)[O-])C(=O)N[C@H](C)C(=O)[O-]; synonyms L-Ala-gamma-D-Glu-L-Lys/meso-A2pm-D-Ala; L-alanyl-gamma-D-glutamyl-L-lysyl/meso-2,6-diaminoheptanedioyl-D-alanine; L-alanyl-gamma-D-glutamyl-L-lysyl/meso-2,6-diaminopimeloyl-D-alanine; MetaCyc Peptidoglycan-tetrapeptides
an aeruginosin (cpd45157): MetaCyc Aeruginosins
a nostocyclopeptide (cpd45159): MetaCyc Nostocyclopeptides
a microcystin (cpd45161): MetaCyc Microcystins
a cyanopeptolin (cpd45162): MetaCyc Cyanopeptolins
an anabaenopeptin (cpd45163): MetaCyc Anabaenopeptins
a nostopeptolide (cpd45164): MetaCyc Nostopeptolides
a microginin (cpd45165): MetaCyc Microginins
a cyclamide (cpd45166): MetaCyc Cyclamides
a microviridin (cpd45167): MetaCyc Microviridins
a gramicidin (cpd45168): MetaCyc Gramicidins
a curacin (cpd45169): MetaCyc Curacins
a (6S)-carveol (cpd45170): formula C10H16O, charge 0, mass 152.236; SMILES C=C(C)C1CC=C(C)[C@@H](O)C1; InChIKey BAVONGHXFVOKBV-AXDSSHIGSA-N; MetaCyc 6S-Carveols
a medium-chain acyl ethyl ester (cpd45171): formula C8H15O2R, charge 0; SMILES *CCCCCC(=O)OCC; synonyms a medium-chain acyl-ethyl ester; MetaCyc Medium-Chain-Acyl-Ethyl-Esters; reaction: Ethanol + Acyl-CoA <=> CoA + a medium-chain acyl ethyl ester (rxn60427)
a 3-O-(acyl)-2-O-(6-O-acyl-alpha-D-mannosyl)-6-O-(alpha-D-mannosyl)-1-phosphatidyl-1D-myo-inositol (cpd45172): formula C25H34O25PR4, charge -1; SMILES *C(=O)OC[C@H](COP(=O)([O-])O[C@@H]1[C@H](O[C@H]2O[C@H](COC(*)=O)[C@@H](O)[C@H](O)[C@@H]2O)[C@H](OC(*)=O)[C@@H](O)[C@H](O)[C@H]1O[C@H]1O[C@H](CO)[C@@H](O)[C@H](O)[C@@H]1O)OC(*)=O; synonyms Ac2PIM2; MetaCyc Ac2PIM2
cypemycin (cpd45173): MetaCyc Cypemycin
a microcin (cpd45174): MetaCyc Microcins
a ribosomally synthesized and post-translationally modified peptide (cpd45175): synonyms RiPP; a RiPP; a ribosomal natural product; MetaCyc RiPPs
a 3-O-acyl-2-O-(6-O-acyl-alpha-D-mannosyl)-6-O-[alpha-D-mannosyl-(1->2)-alpha-D-mannosyl-(1->2)-alpha-D-mannosyl-(1->6)-alpha-D-mannosyl-(1->6)-alpha-D-mannosyl]-1-phosphatidyl-1D-myo-inositol (cpd45176): formula C49H74O45PR4, charge -1; SMILES *C(=O)OC[C@H](COP(=O)([O-])O[C@@H]1[C@H](O[C@H]2O[C@H](COC(*)=O)[C@@H](O)[C@H](O)[C@@H]2O)[C@H](OC(*)=O)[C@@H](O)[C@H](O)[C@H]1O[C@H]1O[C@H](CO[C@H]2O[C@H](CO[C@H]3O[C@H](CO)[C@@H](O)[C@H](O)[C@@H]3O[C@H]3O[C@H](CO)[C@@H](O)[C@H](O)[C@@H]3O[C@H]3O[C@H](CO)[C@@H](O)[C@H](O)[C@@H]3O)[C@@H](O)[C@H](O)[C@@H]2O)[C@@H](O)[C@H](O)[C@@H]1O)OC(*)=O; synonyms Ac2PIM6; MetaCyc Ac2PIM6
a polyprenol monophospho-beta-D-mannose (cpd45177): formula C11H19O9PR, charge -1; SMILES *C/C(C)=C/COP(=O)([O-])O[C@@H]1O[C@H](CO)[C@@H](O)[C@H](O)[C@@H]1O; synonyms a polyprenyl beta-D-mannosyl phosphate; MetaCyc Polyprenyl-Mannosyl-Phosphates
L-tryptophyl-L-lysyl-[protein] (cpd45179): formula C17H25N4O2R, charge 2; SMILES *C(=O)[C@H](CCCC[NH3+])NC(=O)[C@@H]([NH3+])Cc1c[nH]c2ccccc12; MetaCyc L-tryptophanyl-L-lysyl-Protein
L-tryptophyl-L-arginyl-[protein] (cpd45181): formula C17H25N6O2R, charge 2; SMILES *C(=O)[C@H](CCC[NH+]=C(N)N)NC(=O)[C@@H]([NH3+])Cc1c[nH]c2ccccc12; MetaCyc L-tryptophanyl-L-arginyl-Protein
a ceramide AdS (cpd45182): formula C5H10NO4R2, charge 1; SMILES *C(=O)C(O)[NH2+][C@@H](CO)[C@@H](*)O; synonyms a Cer 11; a ceramide 11; MetaCyc Ceramide-AdS
a ceramide AS (cpd45183): formula C7H11NO4R2, charge 0; SMILES */C=C/C(O)[C@H](CO)NC(=O)C(*)O; synonyms a Cer 5; a ceramide 5; MetaCyc Ceramide-AS
a tri-trans,poly-cis-polyprenyl diphosphate (cpd45184): MetaCyc Tri-trans-polycis-polyprenyl-PPs
a 5-carboxymethylaminomethyl-2-selenouridine34 in tRNA (cpd45186): formula C12H15N3O13P2R2Se, charge -2; SMILES *OP(=O)([O-])OC[C@H]1O[C@@H](n2cc(C[NH2+]CC(=O)[O-])c(=O)[nH]c2=[Se])[C@H](O)[C@@H]1OP(=O)([O-])O*; synonyms a tRNA containing 5-carboxymethylaminomethyl-2-selenouridine34; cmnm5se2U in tRNA; MetaCyc cmnm5se2u-in-tRNA34; reaction: H2O + H+ + Geranyldiphosphate + Selenophosphate + tRNA-containing-5-CarbMeAminome-2-ThioU <=> Phosphate + PPi + (2E)-thiogeraniol + a 5-carboxymethylaminomethyl-2-selenouridine34 in tRNA (rxn58962)
an analog of meso-diaminopimaleate (cpd45188): MetaCyc Analogs-of-Meso-Diaminopimaleates
a phycoviolobilin (cpd45189): formula C33H36N4O6, charge -2, mass 584.671; SMILES C=CC1=C(C)C(=O)N[C@H]1Cc1[nH]c(/C=C2\N=C(C=C3NC(=O)C(CC)=C3C)C(C)=C2CCC(=O)[O-])c(CCC(=O)[O-])c1C; InChIKey TXDMUDAXGMSXPS-BXLPSJFGSA-L; synonyms PVB; a phycobiliviolin; MetaCyc Phycoviolobilins
a phycocyanobilin (cpd45190): formula C33H36N4O6, charge -2, mass 584.671; SMILES C/C=C1C(=C/c2[nH]c(/C=C3\N=C(/C=C4\NC(=O)C(CC)=C4C)C(C)=C3CCC(=O)[O-])c(CCC(=O)[O-])c2C)/NC(=O)[C@@H]/1C; InChIKey INPDFIMLLXXDOQ-UAWLBFNISA-L; synonyms a phycobiliverdin; MetaCyc Phycocyanobilins
a phycoerythrobilin (cpd45191): formula C33H36N4O6, charge -2, mass 584.671; SMILES C=CC1=C(C)[C@H](CC2=N/C(=C\c3[nH]c(/C=C4\NC(=O)[C@H](C)\C4=C/C)c(C)c3CCC(=O)[O-])C(CCC(=O)[O-])=C2C)NC1=O; InChIKey IGJXAXFFKKRFKU-KIDFMOEESA-L; synonyms PEB; MetaCyc Phycoerythrobilins
a phycourobilin (cpd45192): formula C33H40N4O6, charge -2, mass 588.702; SMILES CCC1=C(C)[C@@H](CC2=N/C(=C\c3[nH]c(C[C@@H]4NC(=O)C(C)=C4CC)c(C)c3CCC(=O)[O-])C(CCC(=O)[O-])=C2C)NC1=O; InChIKey KDCCOOGTVSRCHX-YYVBKQGDSA-L; MetaCyc Phycourobilins
a (glutathion-S-yl)-hydroquinone (cpd45193): formula C16H17N3O8R3S, charge -1; SMILES *c1c(*)c(O)c(SC[C@H](NC(=O)CC[C@H]([NH3+])C(=O)[O-])C(=O)NCC(=O)[O-])c(*)c1O; synonyms a glutathionyl-hydroquinone; MetaCyc CPD0-2513
3,4-disubstituted-aniline (cpd45194): formula C6H5NR2, charge 0; SMILES *c1ccc(N)cc1*; MetaCyc CPD-23264; reaction: H2O + an N-methoxy-N-methyl-N'-phenylurea compound <=> CO2 + N,O-dimethylhydroxylamine + 3,4-disubstituted-aniline (rxn58954)
a pyrrolomycin (cpd45195): MetaCyc Pyrrolomycins
a xenoestrogen (cpd45196): MetaCyc Xenoestrogens
a mycoestrogen (cpd45197): synonyms dietary estrogen; MetaCyc Mycoestrogens
a phytoestrogen (cpd45198): MetaCyc Phytoestrogens
an enamine (cpd45199): formula C2NR5, charge 0; SMILES *C(*)=C(*)N(*)*; MetaCyc Enamines
an amino group acceptor (cpd45200): synonyms an amino group donor; MetaCyc Amine-Donors
a secondary-alkyl amine (cpd45201): formula C3H8NR2, charge 1; SMILES *CC([NH3+])C*; synonyms RCHNH2R'; a compound with a primary amine group attached to a non-terminal carbon; an amine group on secondary alkyl; MetaCyc R-C-CNH2-C-R; reaction: H2O + NAD-P-OR-NOP + a secondary-alkyl amine <=> NH3 + H+ + LONG-CHAIN-KETONE + NADH-P-OR-NOP (rxn60064)
a phenolphthiodiolenone B (cpd45202): formula C30H50O4R, charge 0; SMILES CC(=O)/C(C)=C/CCC[C@@H](O)C[C@H](O)CCCCCCCCCCCCC*c1ccc(O)cc1; MetaCyc Phenolphthiodiolenone-B
a myxochelin (cpd45203): formula C20H23N2O6R, charge 0; SMILES *C[C@H](CCCCNC(=O)c1cccc(O)c1O)NC(=O)c1cccc(O)c1O; MetaCyc Myxochelin